Reaction: Na(+) (MNXM27) [side 1] + L-isoleucine (MNXM728337) [side 2] + L-methionine (MNXM738804) [side 1] = Na(+) (MNXM27) [side 2] + L-isoleucine (MNXM728337) [side 1] + L-methionine (MNXM738804) [side 2]
Mass and charge balanced. Transport between compartments.
Compounds:
- Na(+) (MNXM27; chebi:29101), Na, charge 1, SMILES [Na+]
- L-isoleucine (MNXM728337; chebi:58045), C6H13NO2, charge 0, SMILES CC[C@H](C)[C@H]([NH3+])C(=O)[O-]
- L-methionine (MNXM738804; chebi:57844), C5H11NO2S, charge 0, SMILES CSCC[C@H]([NH3+])C(=O)[O-]

The same reaction in each source database:
- BiGG: L-Methionine [cytosol] + Sodium [cytosol] + L-Isoleucine [extracellular] = L-Isoleucine [cytosol] + L-Methionine [extracellular] + Sodium [extracellular]
- VMH: Sodium [extracellular] + L-isoleucine [cytosol] + L-methionine [extracellular] => Sodium [cytosol] + L-methionine [cytosol] + L-isoleucine [extracellular]

Names: Y+LAT2 Utilized transport

Source identifiers: BiGG r1746, VMH r1746
MetaNetX MNXR105673
